nicotinamide riboside salvage pathway II
Organism: Saccharomyces cerevisiae S288C
Type: Gene Ontology causal activity model

Activities:
1. , enabled by URH1 [GO_REF:0000123, PMID 19001417]
   water + N-ribosylnicotinamide => hydron + nicotinamide + D-ribofuranose [GO_REF:0000123]
   occurs in: cytosol [GO_REF:0000123]
   part of: NAD+ biosynthetic process via the salvage pathway [GO_REF:0000123]

2. purine-nucleoside phosphorylase activity, enabled by PNP1 [GO_REF:0000123]
   N-ribosylnicotinamide + hydrogenphosphate => hydron + nicotinamide + alpha-D-ribose 1-phosphate(2-) [GO_REF:0000123]
   occurs in: cytosol [GO_REF:0000123]
   part of: NAD+ biosynthetic process via the salvage pathway [GO_REF:0000123]

Gene products: PNP1, URH1